MNXR123926: transport of beta-D-glucose by PTS

Reaction: D-glucose (MNXM1364061) [side 1] + an [HPr protein]-Npi-phospho-L-histidine (MNXM162243) [side 2] = D-glucose 6-phosphate (MNXM1364111) [side 2] + an [HPr]-L-histidine (MNXM162244) [side 2]
Mass and charge balanced. Transport between compartments.
Compounds:
- D-glucose (MNXM1364061; chebi:4167), C6H12O6, charge 0, SMILES OC[C@H]1OC(O)[C@H](O)[C@@H](O)[C@@H]1O
- an [HPr protein]-Npi-phospho-L-histidine (MNXM162243; metacycM:Hpr-pi-phospho-L-histidines), C6H6N3O4P*2, charge -2, SMILES [*]N[C@@H](CC1=CN=CN1P(=O)([O-])[O-])C([*])=O
- D-glucose 6-phosphate (MNXM1364111; chebi:61548), C6H11O9P, charge -2, SMILES O=P([O-])([O-])OC[C@H]1OC(O)[C@H](O)[C@@H](O)[C@@H]1O
- an [HPr]-L-histidine (MNXM162244; metacycM:Hpr-Histidine), C6H7N3O*2, charge 0, SMILES [*]N[C@@H](CC1=CNC=N1)C([*])=O
EC numbers: 2.7.1.199 (protein-N(pi)-phosphohistidine--D-glucose phosphotransferase)

The same reaction in each source database:
- MetaCyc TRANS-RXN-157 (transport of beta-D-glucose by PTS): an [HPr protein]-Npi-phospho-L-histidine [inside] + D-glucopyranose [outside] => D-glucopyranose 6-phosphate [inside] + an [HPr]-L-histidine [inside]
